Reaction: orotate (MNXM235) + H2O2 (MNXM732620) = (S)-dihydroorotate (MNXM252) + O2 (MNXM735438)
Mass and charge balanced.
Compounds:
- orotate (MNXM235; chebi:30839), C5H3N2O4, charge -1, SMILES O=C1C=C(C(=O)[O-])NC(=O)N1
- H2O2 (MNXM732620; chebi:16240), H2O2, charge 0, SMILES [H]OO[H]
- (S)-dihydroorotate (MNXM252; chebi:30864), C5H5N2O4, charge -1, SMILES O=C1C[C@@H](C(=O)[O-])NC(=O)N1
- O2 (MNXM735438; chebi:15379), O2, charge 0, SMILES O=O

The same reaction in each source database:
- BiGG: Hydrogen peroxide + Orotate C5H3N2O4 = (S)-Dihydroorotate + O2 O2
- BiGG: Hydrogen peroxide + Orotate C5H3N2O4 = H+ + O2 O2 + (S)-Dihydroorotate
- SABIO-RK: O2 + L-Dihydroorotate = H2O2 + Orotate
- ModelSEED: O2 + S-Dihydroorotate = H2O2 + Orotate
- VMH: O2 + (S)-dihydroorotate => Hydrogen peroxide + Orotate

Names: Dihydoorotic acid dehydrogenase irreversible; Dihydroorotate oxidase, mitochondria; (S)-dihydroorotate:fumarate oxidoreductase; (DHO) dehydrogenase; (S)-Dihydroorotate:oxygen oxidoreductase; (S)-dihydroorotate:oxygen oxidoreductase; 4,5-L-dihydroorotate:oxygen oxidoreductase; DHOD (ambiguous); DHODase (ambiguous); DHOdehase; DHOdehase (ambiguous); Dihydoorotic acid dehydrogenase; Dihydroorotate dehydrogenase; Dihydroorotate oxidase; Fumarate dependent DHORD; R01867; dihydoorotic acid dehydrogenase; dihydoorotic acid dehydrogenase (ambiguous); dihydroorotate dehydrogenase (ambiguous); dihydroorotate dehydrogenase (fumarate); dihydroorotate dehydrogenase A; dihydroorotate dehydrogenase B; dihydroorotate oxidase; dihydroorotate oxidase, pyr4 (gene name); DIHYDROOROTOX-RXN.c; DIHYDROOROTOX-RXN.d; dihydroorotate oxidase, mitochondria; R_DHROm; DIHYDROOROTOX-RXN.e; dihydroorotate oxidase (fumarate)
EC numbers: 1.3.3.1 (Transferred entry: 1.3.98.1); 1.3.98.1 (dihydroorotate oxidase (fumarate)); 1.3.99.11 (Transferred entry: 1.3.5.2)
Source identifiers: BiGG DHORDi, BiGG DHROm, SABIO-RK 485, ModelSEED rxn01360, ModelSEED rxn27812, ModelSEED rxn27813, ModelSEED rxn35450, ModelSEED rxn38082, VMH DHORDi
MetaNetX MNXR97426
